Ortholog: complement component 6
KEGG ortholog K03995
Symbol: C6

Pathways:
Complement and coagulation cascades (map04610)
Regulation of actin cytoskeleton (map04810)
Prion disease (map05020)
Coronavirus disease - COVID-19 (map05171)
Systemic lupus erythematosus (map05322)

Diseases:
Late complement pathway defects (H00103)

Genes in model organisms:
Homo sapiens (human): C6
Mus musculus (house mouse): C6
Rattus norvegicus (rat): C6
Danio rerio (zebrafish): c6.2, c6.1

References:
Haefliger JA et al. Complete primary structure and functional characterization of the sixth component of the human complement system. Identification of the C5b-binding domain in complement C6. J Biol Chem 264:18041-51 (1989) PMID:2808363
